ATP
Signalling relations curated in SPIKE. Organism: Homo sapiens.

Downstream: ATP activates (+) APAF1 by physical interaction [Li 1997, PMID 9390557]
Downstream: ATP activates (+) the regulation of MUTL-alpha by MutS-alpha complex by physical interaction, acting on MSH6 [Li 2008, PMID 18157157]